EC 3.1.1.20: tannase (BRENDA) (part 11 of 13)
Reaction: digallate + H2O = 2 gallate

Thermal stability:
- 42% of the maximal activity; Quercus robur [Niehaus 1997]
- temperature profile of the isozymes; Hypocreales sp. [Kasieczka-Burnecka 2007]
- 10-55 °C (purified enzyme, stable at 10°C, loss of 30% activity at 30°C, loss of 50% activity at about 40°C, inactivation at 60°C); Bacillus pumilus [Liang 2020]
- 20-30 °C (isozymes TAH I and TAH II, stable); Hypocreales sp. [Kasieczka-Burnecka 2007]
- 20-40 °C (liquid-surface fermentation of Aspergillus); Aspergillus niger [Rana 2005]
- 20-60 °C (immobilized enzyme, 87% remaining activity after 1 h at 60°C); Aspergillus niger [Yu 2003]
- 20-60 °C (solid-state fermentation of Aspergillus); Aspergillus niger [Rana 2005]
- 20-60 °C (submerged fermentation of Aspergillus); Aspergillus niger [Rana 2005]
- 22-65 °C (the enzyme is quite unstable, losing about 50% of its activity after a 5 min incubation between 22 and 30°C, about 60% at 37°C, and is almost inactive after 5 min at 65°C); Lactiplantibacillus plantarum [Jimenez 2014a]
- 22-90 °C (the enzyme is very stable in the temperature range of 22-50°C for up to 70 h and has a half-life of about 72 h at 90°C); Aspergillus nidulans [Goncalves 2011]
- 25 °C (the enzyme is the most active after incubating at 25°C for 12 h); uncultured bacterium [Yao 2014a]
- 25-45 °C; Escherichia coli [Jana 2014]
- 25-55 °C (the enzyme shows stability in the range of 25-45°C for 24 h retaining more than 79% residual activity at 25°C, 91.7% at 35°C, 70.75% at 40°C and more than 31% at 45°C. At 55°C, very low residual activity of 2.5% in partially purified tannase is observed after 24 h); Penicillium sp. [Zakipour-Molkabadi 2013]
- 25-55 °C (the enzyme shows stability in the range of 25-45°C for 24 h retaining more than 80% residual activity at 25°C, 94.19% at 35°C, more than 92% at 40°C and more than 52% at 45°C. At 55°C, very low residual activity of 2.89% in partially purified tannase is observed after 24 h); Penicillium sp. [Zakipour-Molkabadi 2013]
- 25-65 °C; Aspergillus niger [Ramos 2011]
- 25-90 °C (at 25°C crude and immobilized enzyme show 78% and 81% relative activity while purified tannase has a relative activity of 70% at this temperature, at 80°C more than 50% relative activity is observed in crude and immobilized tannase while 45% in purified form, at 90°C crude and immobilized enzyme retain 23% and 31% relative activity while purified tannase shows a relative activity of only 11%); Talaromyces variabilis [Sharma 2008]
- 30 °C; Aspergillus oryzae [Iibuchi 1968]
- 30 °C (1 h, 61% residual activity); Penicillium restrictum [Batra 2005b]
- 30 °C (purified native enzyme, maintains 80% of its initial activity when incubated at 30°C for 60 min); Aspergillus fumigatus [Cavalcanti 2018]
- 30 °C (stable up to); Penicillium chrysogenum [Rajakumar 1983]
- 30 °C (stable up to for 1 h); Bacillus cereus [Mondal 2001]
- 30-45 °C (at 30°C the enzyme is totally stable between pH 3.0 and 8.0 for 2 h, the enzyme is stable up to 45°C); Aspergillus tamarii [Costa 2008]
- 30-45 °C (immobilized enzyme, 30% remaining activity after 1 h at 60°C); Aspergillus niger [Yu 2003]
- 30-50 °C (1 h, 85% residual activity); Aspergillus flavus [Batra 2005a]
- 30-50 °C (endogenous and recombinant tannases); Blastobotrys adeninivorans [Boeer 2009]
- 30-60 °C; Aspergillus fischeri, Aspergillus oryzae, Aspergillus japonicus, Cryphonectria parasitica [Aguilar 2001]
- 30-70 °C; Bacillus subtilis [Jana 2014]
- 30-70 °C (purified native enzyme, thermostable within the temperature range 30-70°C, 30 min); Kluyveromyces marxianus [Mahmoud 2018]
- 30-70 °C (the enzyme is stable only at 30°C for 24 h, retaining about 60% activity. The residual activity is 72% at 40°C for 2 h, 54% at 50°C for 6 h, 53% at 60°C for 4 h, and 72% at 70°C for 1 h); Aspergillus awamori [Beena 2010]
- 30-80 °C; Lysinibacillus sphaericus [Jana 2014]
- 4-45 °C; Aspergillus niger, Aspergillus flavus [Aguilar 2001]
- 4-45 °C (stable between); Aspergillus niger [Barthomeuf 1994]
- 40 °C (1 h, 100% residual activity); Penicillium charlesii [Batra 2005b]
- 40 °C (1 h, 90% residual activity); Penicillium restrictum [Batra 2005b]
- 40 °C (inactivation of purified enzyme after 255 min); Rhizopus arrhizus, Aspergillus foetidus [Mukherjee 2006]
- 40 °C (purified extracellular recombinant enzyme, pH 6.0, 60 min, stable up to); Aspergillus oryzae [Koseki 2018]
- 40 °C (significant decrease in thermal stability at temperatures above 40°C); Aspergillus foetidus [Naidu 2008a]
- 40 °C (stable for 20 min); Bacillus cereus [Mondal 2001]
- 40 °C (stable up to); Candida sp. (in: Saccharomycetales), Aspergillus niger [Aoki 1976b, Sabu 2005]
- 40 °C (the intracellular enzyme of the submerged fermentation is highly unstable above); Aspergillus niger [Lekha 1994]
- 40-50 °C (isozymes TAH I and TAH II, loss of 50-80% activity); Hypocreales sp. [Kasieczka-Burnecka 2007]
- 40-50 °C (the enzyme is stable below 40°C, as after prolonged incubation time it does not show obvious loss of activity under the standard conditions. However, the enzyme keeps only 47% of its activity after incubation at 50°C for 12 h); uncultured bacterium [Yao 2011]
- 40-50 °C (the enzyme is stable up to 40°C. Native enzyme retains more than 70% of ist activity after incubation at 50°C for 60 min, whereas the residual activity of recombinant enzyme is approximately 40% after treatment at 50°C for 60 min); Aspergillus oryzae [Mizuno 2014]
- 40-60 °C (after 12 h incubation, above 95% activity is retained at 40°C, while the enzyme retains more than 60% of its activity at 60°C); Penicillium chrysogenum [Gayen 2013]
- 40-60 °C (the enzyme is stable at temperatures between 40 and 60°C but loses all activity at 90-100°C); Trametes elegans [Ordonez 2011]
- 40-70 °C (purified native enzyme, the calculated half-life times at 40, 45, 50, 55, 60, and 70°C are 955.15, 142.0, 30.28, 17.88, 8.23, and 2.95 min, respectively, determination of thermodynamic parameters for irreversible thermal inactivation at 40-70°C); Aspergillus oryzae [Abdel-Naby 2016]
- 45 °C (95% stability up to); Penicillium chrysogenum [Rajakumar 1983]
- 45-50 °C (purified native enzyme, loses 50% activity after 120 min, the half-life is 60 min); Aspergillus fumigatus [Cavalcanti 2018]
- 45-55 °C (the enzyme retains more than 50% activity between 25 and 45°C but the activity drops off markedly above 45°C); Lactiplantibacillus plantarum [Iwamoto 2008]
- 45-65 °C (the protein dramatically loses its activity after 30 min at 65°C. However, the enzyme keeps more than 70% activity after 30 min of incubation at 55°C. The enzyme shows about 50 and 25% of the maximal activity after 6 and 18 h of incubation at 45°C, respectively); Streptococcus gallolyticus [Jimenez 2014b]
- 50 °C (1 h, 73% residual activity); Penicillium restrictum [Batra 2005b]
- 50 °C (1 h, 98% residual activity); Penicillium charlesii [Batra 2005b]
- 50 °C (88% of the activity retained, extracellular enzyme produced in the solid-state fermentation); Aspergillus niger [Lekha 1994]
- 50 °C (half-life of free enzyme: 90 min, half-life of immobilized enzyme: 120 min); Aspergillus oryzae [Abdel-Naby 1999]
- 50 °C (heat-denaturation above); Quercus robur [Niehaus 1997]
- 50 °C (stable up to, extracellular enzyme form); Aspergillus aculeatus [Banerjee 2001]
- 50 °C (the enzyme is inactivated after 30 min at 50°C); Citrobacter freundii [Murugan 2008]
- 50 °C (the immobilized enzyme retains about 75% of its initial activity after incubation at 50°C for 4 h, whereas the free enzyme retains 50% of its initial activity when exposed to the same condition); uncultured bacterium [Yao 2014a]
- 50-60 °C (60°C: heat stable for 10 min. 50°C: heat stable for 30 min, loses only 4% of its activity even after 60 min); Hyalopus sp. [Mahapatra 2009]
- 50-70 °C (half-lives of the enzyme at 50, 60, and 70°C are 281, 25, and 4 min, respectively); Aspergillus niger [Mata-Gomez 2009]
- 55 °C (activity completely lost after 20 min); Aspergillus oryzae [Iibuchi 1968]
- 60 °C (1 h, 100% residual activity); Aspergillus fumigatus, Aspergillus versicolor [Batra 2005b]
- 60 °C (1 h, 70% residual activity); Aspergillus flavus [Batra 2005a]
- 60 °C (1 h, 78% residual activity); Penicillium charlesii [Batra 2005b]
- 60 °C (83% of the activity retained, extracellular enzyme produced in the solid-state fermentation); Aspergillus niger [Lekha 1994]
- 60 °C (half-life of free enzyme: 18 min, half-life of immobilized enzyme: 40 min); Aspergillus oryzae [Abdel-Naby 1999]
- 60 °C (inactivation of purified enzyme after 105 min); Rhizopus arrhizus, Aspergillus foetidus [Mukherjee 2006]
- 60 °C (stable up to); Aspergillus flavus [Yamada 1968a]
- 60 °C (stable up to, intracellular enzyme form); Aspergillus aculeatus [Banerjee 2001]
- 60 °C (the enzyme retains 20% of its activity at 60°C); Enterobacter sp. [Sharma 2011]
- 60-70 °C (solid-state fermentation tannase and submerged fermentation tannase are stable at 60°C for 1 h incubation retaining around 90% of activity. Both purified tannases lose the activity at 80°C, nevertheless, the submerged fermentation tannase only loses 20% of activity at 70°C for 1 h incubation and solid-state fermentation tannase retaining 30% of activity at the same condition); Aspergillus niger [Renovato 2011]
- 60-80 °C (the immobilized enzyme has a half life of 24 h at 80°C at pH 5.0 and is stable from 60 to 75°C); Aspergillus nidulans [Goncalves 2013]
- 65 °C (inactivation of purified enzyme after 75 min); Rhizopus arrhizus, Aspergillus foetidus [Mukherjee 2006]
- 70 °C; Aspergillus oryzae [Yamada 1968a]
- 70 °C (1 h, 13% residual activity); Aspergillus fumigatus [Batra 2005b]
- 70 °C (1 h, 67% residual activity); Aspergillus versicolor [Batra 2005b]
- 70 °C (half-life of free enzyme: 8 min at, half-life of immobilized enzyme: 25 min); Aspergillus oryzae [Abdel-Naby 1999]
- 70 °C (midpoint of thermal inactivation at 70°C after 60 min of exposure); Fusarium subglutinans [Hamdy 2008]
- 70 °C (rapidly modified and loss of activity); Candida sp. (in: Saccharomycetales) [Aoki 1976b]
- 70 °C (the activity is rapidly lost); Aspergillus flavus [Yamada 1968a]
- 70 °C (use of heat mutant results in increased thermostability with optimal activity. The mutagenesis confers increased thermostability up to 70°C till 60 min, with 82.7% residual tannase activity); Aspergillus foetidus [Naidu 2008b]
- 70-80 °C (complete inactivation); Quercus robur [Niehaus 1997]
- 85 °C (activity completely lost after 10 min); Aspergillus oryzae [Iibuchi 1968]

Stability:
- a mixture of tannic acid and PEG 6000 protect the enzyme during purification; Cryphonectria parasitica [Aguilar 2001]
- salt-tolerant enzyme, stable up to 2 M NaCl, and 82% remaining activity in presence of 3 M NaCl; Bacillus cereus [Mondal 2001]
- the enzyme is salt tolerant up to 3 M NaCl; Aspergillus aculeatus [Yao 2014b]
- the enzyme is salt tolerant, stable up to 2 M of NaCl and retains 82% original activity in 3 M; Bacillus cereus [Yao 2014b]
- the glyoxyl agarose gel-immobilized enzyme is stabilized 500-1000fold with regard to one-point covalent immobilized derivatives; Lactiplantibacillus plantarum [Curiel 2010]
- the immobilisation of tannase by multipoint covalent attachment on glyoxyl agarose strongly increases the stability of the enzyme in the presence of 1-propanol (e.g. 10fold more stable than a tannase derivative obtained by a very mild immobilisation on CNBr-activated agarose); Lactiplantibacillus plantarum [Fernandez-Lorente 2011]
- the immobilized enzyme retains its initial activity over 10 cycles and retains 80% of its initial activity after 26 cycles. After that, the activity of the immobilized enzyme is quickly lost, retaining about 40% of its initial activity after 46 cycles; uncultured bacterium [Yao 2014a]
- the tannase can successfully be immobilized on Amberlite IR where it retains about 85% of the initial catalytic activity even after the ninth cycle of its use; Talaromyces variabilis [Sharma 2008]

Storage:
- -15°C, 3 months; Fusarium subglutinans [Hamdy 2008]
- 4°C and 30°C, tannase in both crude and crude lyophilized forms, one year, retains more than 60% residual activity; Talaromyces variabilis [Sharma 2008]
- 4°C, free enzyme in 100 mM phosphate buffer (pH 6.5), 16 days, complete loss of activity; uncultured bacterium [Yao 2014a]
- 4°C, immobilized enzyme in 100 mM phosphate buffer (pH 6.5), 30 days, less than 10% loss of activity; uncultured bacterium [Yao 2014a]
- 4°C, in 10 mM acetate buffer (pH 5.5), 3 months, no loss of activity; Trametes elegans [Ordonez 2011]
- 5°C, citrate buffer, pH 5.5 or distilled water, as purified powder or as a solution, maintains activity over 6 months; Aspergillus oryzae [Iibuchi 1968]
- shelf-life of crude and crude lyophilized tannase at 4°C and at 30°C, 70% remaining activity after 365 days, overview; Talaromyces variabilis [Sharma 2007]
- the stability assays follow zero order kinetics with a reaction rate of 0.01 and 0.48%/h at 4 and 30°C, respectively, decreasing to 98.9 and 44.0 % after 120 h; Aspergillus niger [Fuentes-Garibay 2015]

Oxidation stability:
- increases in hydrogen peroxide concentrations result in enhanced enzyme activity in the range of 2% (161.1% activity) to 10% (220% activity); Aspergillus awamori [Beena 2010]

Organic solvents:
- effects of organic solvents on propyl gallate production by the enzyme, overview; Aspergillus niger [Yu 2007]
- not affected by Triton X-100; Talaromyces variabilis [Sharma 2008]
- the enzyme is not influenced by Triton X-100; uncultured bacterium [Yao 2011]
- the enzyme shows considerable stability in the presence of commercial detergents such as Sunlight, Rinshakthi and Wheel; Aspergillus foetidus [Naidu 2008a]
- 1-propanol (the free purified enzyme is stable for 96 h with 30% (v/v) and 50% (v/v) 1-propanol at 25°C); Aspergillus nidulans [Goncalves 2013]
- 2-mercaptomethanol (39.6% residual activity at 1 mM); Talaromyces variabilis [Sharma 2008]
- Acetone (130.37% activity at 1% (v/v)); Aspergillus nidulans [Goncalves 2011]
- Acetone (49% residual activity after 60 min at 20% (v/v)); Talaromyces variabilis [Sharma 2008]
- Acetone (about 70% activity after 1 h at 10% (v/v)); Aspergillus awamori [Beena 2010]
- acetonitrile (149.85% activity at 1% (v/v)); Aspergillus nidulans [Goncalves 2011]
- acetonitrile (about 85% activity after 1 h at 10% (v/v)); Aspergillus awamori [Beena 2010]
- benzene (116.7% activity at 1% (v/v)); Aspergillus heteromorphus [Chhokar 2010b]
- benzene (about 45% activity after 1 h at 10% (v/v)); Aspergillus awamori [Beena 2010]
- Brij-35 (the enzyme is not stable in the presence of Brij-35, with less than 82% residual activity at 0.1-1% (v/v)); Aspergillus awamori [Beena 2010]
- Butanol (115.5% residual activity at 5% (v/v)); Aspergillus heteromorphus [Chhokar 2010b]
- Butanol (about 70% activity after 1 h at 10% (v/v)); Aspergillus awamori [Beena 2010]
- carbon tetrachloride (57% residual activity after 60 min at 60% (v/v)); Talaromyces variabilis [Sharma 2008]
- chloroform (about 60% activity after 1 h at 10% (v/v)); Aspergillus awamori [Beena 2010]
- DMSO (122.4% residual activity at 5% (v/v)); Aspergillus heteromorphus [Chhokar 2010b]
- DMSO (at a 60% concentration of DMSO, the enzyme retains a 61% activity after 24 h); Aspergillus awamori [Beena 2010]
- Ethanol (104.4% residual activity at 1% (v/v)); Aspergillus heteromorphus [Chhokar 2010b]
- Ethanol (148.47% activity at 1% (v/v)); Aspergillus nidulans [Goncalves 2011]
- Ethanol (35.7% residual activity after 60 min at 60% (v/v)); Talaromyces variabilis [Sharma 2008]
- Ethanol (about 80% activity after 1 h at 10% (v/v)); Aspergillus awamori [Beena 2010]
- Ethanol (the activity of tannase increases in presence of ethanol); Bacillus subtilis [Jana 2014]
- Ethylene glycol (in the presence of 50% (v/v) ethylene glycol, the enzyme immobilized on glyoxyl-agarose and aminoglyoxyl-agarose maintains about 75-95% of activity at 75 and 80°C for 3 h, at pH 7.0); Aspergillus nidulans [Goncalves 2013]
- formaldehyde (12% residual activity after 5 min at 20% (v/v)); Talaromyces variabilis [Sharma 2008]
- Glycerol (118.2% residual activity at 1% (v/v)); Aspergillus heteromorphus [Chhokar 2010b]
- Glycerol (138.5% activity at 1% (v/v)); Aspergillus nidulans [Goncalves 2011]
- Glycerol (the activity of tannase increases in presence of glycerol); Bacillus subtilis [Jana 2014]
- heptane (62% residual activity after 60 min at 60% (v/v)); Talaromyces variabilis [Sharma 2008]
- hexane (about 80% activity after 1 h at 10% (v/v)); Aspergillus awamori [Beena 2010]
- isoamyl alcohol (the activity of tannase increases in presence of isoamyl alcohol); Bacillus subtilis [Jana 2014]
- isopropanol (106.6% activity at 1% (v/v)); Aspergillus heteromorphus [Chhokar 2010b]
- isopropanol (150% activity at 1% (v/v)); Aspergillus nidulans [Goncalves 2011]
- isopropanol (about 70% activity after 1 h at 10% (v/v)); Aspergillus awamori [Beena 2010]
- isopropanol (the activity of tannase increases in presence of isopropanol); Bacillus subtilis [Jana 2014]
- Methanol (103.2% residual activity at 1% (v/v)); Aspergillus heteromorphus [Chhokar 2010b]
- Methanol (139.57% activity at 1% (v/v)); Aspergillus nidulans [Goncalves 2011]
- Methanol (about 80% activity after 1 h at 10% (v/v)); Aspergillus awamori [Beena 2010]
- Methanol (the activity of tannase increases in presence of methanol); Bacillus subtilis [Jana 2014]
- n-Butanol (140.95% activity at 1% (v/v)); Aspergillus nidulans [Goncalves 2011]
- petroleum ether (33% residual activity after 60 min at 60% (v/v)); Talaromyces variabilis [Sharma 2008]
- SDS (complete inactivation at 1% (w/v)); Talaromyces variabilis [Sharma 2008]
- SDS (the enzyme shows considerable stability in the presence of SDS); Aspergillus foetidus [Naidu 2008a]
- tetrahydrofuran (no activity after 5 min at 20% (v/v)); Talaromyces variabilis [Sharma 2008]
- toluene (119.4% residual activity at 1% (v/v)); Aspergillus heteromorphus [Chhokar 2010b]
- toluene (44% residual activity after 60 min at 60% (v/v)); Talaromyces variabilis [Sharma 2008]
- Triton X-100 (at high concentrations of between 0.6% (v/v) (79.06% residual activity) to 1.0% (v/v) (54.26% residual activity), lead to a loss of enzyme stability, although the enzyme is stable at a 0.2% (v/v) concentration (112.2% residual activity) with an enhanced enzyme activity at a 0.4% concentration (171.36% residual activity)); Aspergillus awamori [Beena 2010]
- Triton X-100 (considerable loss in activity in the presence of Triton X-100); Aspergillus foetidus [Naidu 2008a]
- Tween 60 (complete inactivation at 1% (v/v)); Talaromyces variabilis [Sharma 2008]
- Tween 60 (considerable loss in activity in the presence of Tween 60); Aspergillus foetidus [Naidu 2008a]
- Tween 80 (Tween 80 leads to an enhanced enzyme activity at up to a 0.6% (v/v) concentration (157.89% residual activity), but displays inhibitory properties at a high concentration of 1.0% (v/v) (83.5% residual activity)); Aspergillus awamori [Beena 2010]
- Tween 80 (complete inactivation at 1% (v/v)); Talaromyces variabilis [Sharma 2008]

Crystal structure:
- sitting drop vapor diffusion method; Lactiplantibacillus plantarum [Ren 2013]
- sitting drop vapor diffusion method, using 0.1 M sodium acetate buffer (pH 5.0) containing 15-20% (w/v) polyethylene glycol 8000 and 0.2 M ammonium sulfate; Lactiplantibacillus plantarum [Matoba 2013]
- sitting drop vapor diffusion method, using 14.6% (w/v) PEG 8000 in 0.1 M trisodium citrate pH 5.7; Lactiplantibacillus plantarum [Wu 2013]

References:
[Rajakumar 1983] Rajakumar, G.S.; Nandy, S.C. Isolation, purification, and some properties of Penicillium chrysogenum tannase (1983), Appl. Environ. Microbiol., 46, 525-527.
[Aoki 1976b] Aoki, K.; Shinke, R.; Nishira, H. Purification and some properties of yeast tannase (1976), Agric. Biol. Chem., 40, 79-85.
[Yamada 1968a] Yamada, H.; Adachi, O.; Watanabe, M.; Sato, N. Studies on fungal tannase. Part I. Formation, purification and catalytic properties of tannase of Aspergillus flavus (1968), Agric. Biol. Chem., 32, 1070-1078.
[Iibuchi 1968] Iibuchi, S.; Minoda, Y.; Yamada, K. Studies on tannin acyl hydrolase of microorganisms. Part III. Purification of the enzyme and some proporties of it (1968), Agric. Biol. Chem., 32, 803-809.
[Lekha 1994] Lekha, P.K.; Lonsane, B.K. Comparative titres, location and properties of tannin acyl hydrolase produced by Aspergillus niger PKL 104 in solid-state, liquid surface and submerged fermentations (1994), Proc. Biochem., 29, 497-503.
[Niehaus 1997] Niehaus, J.U.; Gross, G.G. A gallotannin degrading esterase from leaves of pedunculate oak (1997), Phytochemistry, 45, 1555-1560.
[Abdel-Naby 1999] Abdel-Naby, M.A.; Sherif, A.A.; El-Tanash, A.B.; Mankarios, A.T. Immobilization of Aspergillus oryzae tannase and properties of the immobilized enzyme (1999), J. Appl. Microbiol., 87, 108-114.
[Barthomeuf 1994] Barthomeuf, C.; Regerat, F.; Pourrat, H. Production, purification and characterization of a tannase from Aspergillus niger LCF 8 (1994), J. Ferment. Bioeng., 77, 320-323.
[Yu 2003] Yu, X.W.; Li, Y.Q.; Wang, C.X.; Wu, D. Immobilization of tannase by microencapsulation and its kinetic characteristics (2003), Biotechnol. Appl. Biochem., 40, 151-155.
[Aguilar 2001] Aguilar, C.N.; Gutierrez-Sanchez, G. Review: sources, properties, applications and potential uses of tannin acyl hydrolase (2001), Food Sci. Technol. Int., 7, 373-382.
[Banerjee 2001] Banerjee, D.; Mondal, K.C.; Pati, B.R. Production and characterization of extracellular and intracellular tannase from newly isolated Aspergillus aculeatus DBF 9 (2001), J. Basic Microbiol., 41, 313-318.
[Mondal 2001] Mondal, K.C.; Banerjee, D.; Banerjee, R.; Pati, B.R. Production and characterization of tannase from Bacillus cereus KBR9 (2001), J. Gen. Appl. Microbiol., 47, 263-267.
[Sabu 2005] Sabu, A.; Kiran, G.S.; Pandey, A. Purification and characterization of tannin acyl hydrolase from Aspergillus niger ATCC 16620 (2005), Food Technol. Biotechnol., 43, 133-138.
[Rana 2005] Rana, N.K.; Bhat, T.K. Effect of fermentation system on the production and properties of tannase of Aspergillus niger van Tieghem MTCC 2425 (2005), J. Gen. Appl. Microbiol., 51, 203-212.
[Batra 2005a] Batra, A.; Saxena, R.K. Potential tannase producers from the genera Aspergillus and Penicillium (2005), Proc. Biochem., 40, 1553-1557.
[Batra 2005b] Batra, A.; Saxena, R.K. Potential tannase producers from the genera Aspergillus and Penicillium (2005), Process Biochem., 40, 1553-1557.
[Kasieczka-Burnecka 2007] Kasieczka-Burnecka, M.; Kuc, K.; Kalinowska, H.; Knap, M.; Turkiewicz, M. Purification and characterization of two cold-adapted extracellular tannin acyl hydrolases from an Antarctic strain Verticillium sp. P9 (2007), Appl. Microbiol. Biotechnol., 77, 77-89.
[Sharma 2007] Sharma, S.; Agarwal, L.; Saxena, R.K. Purification, immobilization and characterization of tannase from Penicillium variable (2007), Biores. Technol., 99, 2544-2551.
[Mukherjee 2006] Mukherjee, G.; Banerjee, R. Effects of temperature, pH and additives on the activity of tannase produced by a co-culture of Rhizopus oryzae and Aspergillus foetidus (2006), World J. Microbiol. Biotechnol., 22, 207-212.
[Yu 2007] Yu, X.; Li, Y.; Zhou, S.; Zheng, Y. Synthesis of propyl gallate by mycelium-bound tannase from Aspergillus niger in organic solvent (2007), World J. Microbiol. Biotechnol., 23, 1091-1098.
[Sharma 2008] Sharma, S.; Agarwal, L.; Saxena, R.K. Purification, immobilization and characterization of tannase from Penicillium variable (2008), Bioresour. Technol., 99, 2544-2551.
[Murugan 2008] Murugan, S.; Devi, P.U.; Mahesh, P.; Suja, S.; Mani, K.R. Production of tannase by Citrobacter freundii under solid state fermentation and its application in fruit juices debittering (2008), Biosci. Biotechnol. Res. Asia, 5, 301-306.
[Costa 2008] Costa, A.M.; Ribeiro, W.X.; Kato, E.; Monteiro, A.R.; Peralta, R.M. Production of tannase by Aspergillus tamarii in submerged cultures (2008), Braz. Arch. Biol. Technol., 51, 399-404.
[Naidu 2008a] Naidu, R.B.; Saisubramanian, N.; Selvakumar, D.; Janardhanan, S.; Puvanakrishnan, R. Partial purification of tannase from Aspergillus foetidus by aqueous two phase extraction and its characterization (2008), Curr. Trends Biotechnol. Pharm., 2, 201-207.
[Iwamoto 2008] Iwamoto, K.; Tsuruta, H.; Nishitaini, Y.; Osawa, R. Identification and cloning of a gene encoding tannase (tannin acylhydrolase) from Lactobacillus plantarum ATCC 14917(T) (2008), Syst. Appl. Microbiol., 31, 269-277.
[Naidu 2008b] Naidu, R.; Geraldine, J.; Mala, S.; Glittus, P.; Puvanakrishnan, R. Strain improvement strategies for enhanced tannase production from Aspergillus foetidus MTCC 6322 (2008), Biomedicine, 28, 175-180.
[Mahapatra 2009] Mahapatra, S.; Banerjee, D. Extracellular tannase production by endophyitc Hyalopus sp (2009), J. Gen. Appl. Microbiol., 55, 255-259.
[Mata-Gomez 2009] Mata-Gomez, M.; Rodriguez, L.V.; Ramos, E.L.; Renovato, J.; Cruz-Hernandez, M.A.; Rodriguez, R.; Contreras, J.; Aguilar, C.N. A novel tannase from the xerophilic fungus Aspergillus niger GH1 (2009), J. Microbiol. Biotechnol., 19, 987-996.
[Hamdy 2008] Hamdy, H. Purification and characterisation of a newly isolated stable long-life Tannase produced by F. subglutinans (Wollenweber and Reinking) Nelson et al (2008), J. Pharm. Innov., 3, 142-151.
[Boeer 2009] Boeer, E.; Bode, R.; Mock, H.P.; Piontek, M.; Kunze, G. Atan1p-an extracellular tannase from the dimorphic yeast Arxula adeninivorans: molecular cloning of the ATAN1 gene and characterization of the recombinant enzyme (2009), Yeast, 26, 323-337.
[Ramos 2011] Ramos, E.L.; Mata-Gomez, M.A.; Rodriguez-Duran, L.V.; Belmares, R.E.; Rodriguez-Herrera, R.; Aguilar, C.N. Catalytic and thermodynamic properties of a tannase produced by Aspergillus niger GH1 grown on polyurethane foam (2011), Appl. Biochem. Biotechnol., 165, 1141-1151.
[Renovato 2011] Renovato, J.; Gutierrez-Sanchez, G.; Rodriguez-Duran, L.V.; Bergman, C.; Rodriguez, R.; Aguilar, C.N. Differential properties of Aspergillus niger tannase produced under solid-state and submerged fermentations (2011), Appl. Biochem. Biotechnol., 165, 382-395.
[Chhokar 2010b] Chhokar, V.; Seem, S.; Beniwal, V.; Salar, R.; Nehra, K.; Kumar, A.; Rana, J. Purification and characterization of extracellular tannin acyl hydrolase from Aspergillus heteromorphus MTCC 8818 (2010), Biotechnol. Bioprocess Eng., 15, 793-799.
[Fernandez-Lorente 2011] Fernandez-Lorente, G.; Bolivar, J.; Rocha-Martin, J.; Curiel, J.; Munoz, R.; De Las Rivas, B.; Carrascosa, A.; Guisan, J. Synthesis of propyl gallate by transesterification of tannic acid in aqueous media catalysed by immobilised derivatives of tannase from Lactobacillus plantarum (2011), Food Chem., 128, 214-217.
[Curiel 2010] Curiel, J.A.; Betancor, L.; de las Rivas, B.; Munoz, R.; Guisan, J.M.; Fernandez-Lorente, G. Hydrolysis of tannic acid catalyzed by immobilized-stabilized derivatives of tannase from Lactobacillus plantarum (2010), J. Agric. Food Chem., 58, 6403-6409.
[Yao 2011] Yao, J.; Fan, X.J.; Lu, Y.; Liu, Y.H. Isolation and characterization of a novel tannase from a metagenomic library (2011), J. Agric. Food Chem., 59, 3812-3818.
[Beena 2010] Beena, P.S.; Soorej, M.B.; Elyas, K.K.; Sarita, G.B.; Chandrasekaran, M. Acidophilic tannase from marine Aspergillus awamori BTMFW032 (2010), J. Microbiol. Biotechnol., 20, 1403-1414.
[Goncalves 2011] Goncalves, H.; Riul, A.; Terenzi, H.; Jorge, J.; Guimaraes, L. Extracellular tannase from Emericella nidulans showing hypertolerance to temperature and organic solvents (2011), J. Mol. Catal. B, 71, 29-35.
[Sharma 2011] Sharma, K.; John, P. Purification and characterization of tannase and tannase gene from Enterobacter sp. (2011), Process Biochem., 46, 240-244.
[Ordonez 2011] Ordonez, R.; Colombo, I.; Alberto, M.; Isla, M. Production of tannase from wood-degrading fungus using as substrate plant residues: purification and characterization (2011), World J. Microbiol. Biotechnol., 27, 2325-2333.
[Wu 2013] Wu, M.; Peng, X.; Wen, H.; Wang, Q.; Chen, Q.; McKinstry, W.J.; Ren, B. Expression, purification, crystallization and preliminary X-ray analysis of tannase from Lactobacillus plantarum (2013), Acta Crystallogr. Sect. F, 69, 456-459.
[Zakipour-Molkabadi 2013] Zakipour-Molkabadi, E.; Hamidi-Esfahani, Z.; Sahari, M.A.; Azizi, M.H. Improvement of strain Penicillium sp. EZ-ZH190 for tannase production by induced mutation (2013), Appl. Biochem. Biotechnol., 171, 1376-1389.
[Jimenez 2014a] Jimenez, N.; Esteban-Torres, M.; Mancheno, J.M.; de Las Rivas, B.; Munoz, R. Tannin degradation by a novel tannase enzyme present in some Lactobacillus plantarum strains (2014), Appl. Environ. Microbiol., 80, 2991-2997.
[Jimenez 2014b] Jimenez, N.; Barcenilla, J.M.; de Felipe, F.L.; de Las Rivas, B.; Munoz, R. Characterization of a bacterial tannase from Streptococcus gallolyticus UCN34 suitable for tannin biodegradation (2014), Appl. Microbiol. Biotechnol., 98, 6329-6337.
[Gayen 2013] Gayen, S.; Ghosh, U. Purification and characterization of tannin acyl hydrolase produced by mixed solid state fermentation of wheat bran and marigold flower by Penicillium notatum NCIM 923 (2013), BioMed Res. Int., 2013, 596380.
[Jana 2014] Jana, A.; Halder, S.K.; Banerjee, A.; Paul, T.; Pati, B.R.; Mondal, K.C.; Das Mohapatra, P.K. Biosynthesis, structural architecture and biotechnological potential of bacterial tannase: a molecular advancement (2014), Biores. Technol., 157, 327-340.
[Goncalves 2013] Goncalves, H.B.; Jorge, J.A.; Pessela, B.C.; Lorente, G.F.; Guisan, J.M.; Guimaraes, L.H. Characterization of a tannase from Emericella nidulans immobilized on ionic and covalent supports for propyl gallate synthesis (2013), Biotechnol. Lett., 35, 591-598.
[Mizuno 2014] Mizuno, T.; Shiono, Y.; Koseki, T. Biochemical characterization of Aspergillus oryzae native tannase and the recombinant enzyme expressed in Pichia pastoris (2014), J. Biosci. Bioeng., 118, 392-395.
[Yao 2014a] Yao, J.; Chen, Q.; Zhong, G.; Cao, W.; Yu, A.; Liu, Y. Immobilization and characterization of tannase from a metagenomic library and its use for removal of tannins from green tea infusion (2014), J. Microbiol. Biotechnol., 24, 80-86.
[Ren 2013] Ren, B.; Wu, M.; Wang, Q.; Peng, X.; Wen, H.; McKinstry, W.J.; Chen, Q. Crystal structure of tannase from Lactobacillus plantarum (2013), J. Mol. Biol., 425, 2737-2751.
[Yao 2014b] Yao, J.; Guo, G.; Ren, G.; Liu, Y. Production, characterization and applications of tannase (2014), J. Mol. Catal. B, 101, 137-147.
[Matoba 2013] Matoba, Y.; Tanaka, N.; Noda, M.; Higashikawa, F.; Kumagai, T.; Sugiyama, M. Crystallographic and mutational analyses of tannase from Lactobacillus plantarum (2013), Proteins, 81, 2052-2058.
[Cavalcanti 2018] Cavalcanti, R.M.F.; Jorge, J.A.; Guimaraes, L.H.S. Characterization of Aspergillus fumigatus CAS-21 tannase with potential for propyl gallate synthesis and treatment of tannery effluent from leather industry (2018), 3 Biotech, 8, 270 .
[Mahmoud 2018] Mahmoud, A.E.; Fathy, S.A.; Rashad, M.M.; Ezz, M.K.; Mohammed, A.T. Purification and characterization of a novel tannase produced by Kluyveromyces marxianus using olive pomace as solid support, and its promising role in gallic acid production (2018), Int. J. Biol. Macromol., 107, 2342-2350 .
[Abdel-Naby 2016] Abdel-Naby, M.A.; El-Tanash, A.B.; Sherief, A.D. Structural characterization, catalytic, kinetic and thermodynamic properties of Aspergillus oryzae tannase (2016), Int. J. Biol. Macromol., 92, 803-811 .
[Koseki 2018] Koseki, T.; Ichikawa, K.; Sasaki, K.; Shiono, Y. Characterization of a novel Aspergillus oryzae tannase expressed in Pichia pastoris (2018), J. Biosci. Bioeng., 126, 553-558 .
[Fuentes-Garibay 2015] Fuentes-Garibay, J.A.; Aguilar, C.N.; Rodriguez-Herrera, R.; Guerrero-Olazaran, M.; Viader-Salvado, J.M. Tannase sequence from a xerophilic Aspergillus niger strain and production of the enzyme in Pichia pastoris (2015), Mol. Biotechnol., 57, 439-447 .
[Liang 2020] Liang, W.; Xiong, T.; Wang, X.; Deng, H.; Bai, Y.; Fan, T.P.; Zheng, X.; Cai, Y. A novel feruloyl esterase with high rosmarinic acid hydrolysis activity from Bacillus pumilus W3 (2020), Int. J. Biol. Macromol., 161, 525-530.